1-Methyl-4-phenylpyridinium
Murinae, Comparative Toxicogenomics Database, MeSH D015655

1-Methyl-4-phenylpyridinium results in increased expression of protein:
- IL1B, SNCA, TNF (PMID 31351185)

1-Methyl-4-phenylpyridinium results in increased cleavage of protein:
- CASP3, CASP9 (PMID 31351185)

1-Methyl-4-phenylpyridinium results in decreased expression of protein:
- SNCA (PMID 31351185)

Interactions in context:
- TNF protein promotes the reaction [1-Methyl-4-phenylpyridinium results in increased cleavage of CASP3 protein] (PMID 31351185)
- TNF protein promotes the reaction [1-Methyl-4-phenylpyridinium results in increased cleavage of CASP9 protein] (PMID 31351185)
- 1-Methyl-4-phenylpyridinium promotes the reaction [IL17A protein results in decreased expression of IGF1 protein] (PMID 31351185)
- IL17A protein promotes the reaction [1-Methyl-4-phenylpyridinium results in decreased expression of IGF1 protein] (PMID 31351185)
- 1-Methyl-4-phenylpyridinium promotes the reaction [IL17A protein results in increased expression of IL17RA protein] (PMID 31351185)
- 1-Methyl-4-phenylpyridinium promotes the reaction [IL17A protein results in increased expression of IL1B protein] (PMID 31351185)
- 1-Methyl-4-phenylpyridinium promotes the reaction [IL17A protein results in increased expression of TNF protein] (PMID 31351185)
- IL17A protein promotes the reaction [1-Methyl-4-phenylpyridinium results in increased expression of IL17RA protein] (PMID 31351185)
- IL17A protein promotes the reaction [1-Methyl-4-phenylpyridinium results in increased expression of IL1B protein] (PMID 31351185)
- IL17A protein promotes the reaction [1-Methyl-4-phenylpyridinium results in increased expression of TNF protein] (PMID 31351185)
- IL17RA protein promotes the reaction [IL17A protein promotes the reaction [1-Methyl-4-phenylpyridinium results in increased expression of TNF protein]] (PMID 31351185)

Effects on cell and tissue processes:
- 1-Methyl-4-phenylpyridinium results in increased positive regulation of neuron death, in Mesencephalon, Dopaminergic Neurons, Cells, Cultured (PMID 31351185)
- [1-Methyl-4-phenylpyridinium results in increased positive regulation of neuron death] which results in decreased abundance of Dopamine, in Mesencephalon, Dopaminergic Neurons, Cells, Cultured (PMID 31351185)
- IL17A protein promotes the reaction [1-Methyl-4-phenylpyridinium results in increased positive regulation of neuron death], in Mesencephalon, Dopaminergic Neurons, Cells, Cultured (PMID 31351185)
- IL17RA protein promotes the reaction [IL17A protein promotes the reaction [1-Methyl-4-phenylpyridinium results in increased positive regulation of neuron death]], in Mesencephalon, Dopaminergic Neurons, Cells, Cultured (PMID 31351185)
- TNF protein promotes the reaction [1-Methyl-4-phenylpyridinium results in increased positive regulation of neuron death], in Mesencephalon, Dopaminergic Neurons, Cells, Cultured (PMID 31351185)
